Secondary metabolite biosynthesis in Ustilaginoidea virens (Rice false smut fungus) (Villosiclava virens)

Class: Secondary metabolite biosynthesis

Member: Non-reducing polyketide synthase ustP, gene UVI_02036160, UniProt A0A1B5L6A0, EC 2.3.1.-
  6 malonyl-CoA + acetyl-CoA + 6 H(+) => naphtopyrone YWA1 + 6 CO2 + 7 CoA + H2O [RHEA:62652] PMID:31050129
  Function: Non-reducing polyketide synthase; part of the gene cluster that mediates the biosynthesis of ustilaginoidins, dimeric gamma-naphthopyrones isolated from different fungal species (PubMed:31050129). The first step in the biosynthesis of ustilaginoidins is the production of gamma-naphthopyrone precursor YWA1 by the non-reducing polyketide synthase ustP, via condensation of one acetyl-CoA starter unit with 6 malonyl-CoA units (PubMed:31050129). YWA1 is then probably substrate of the ustZ to yield norrubrofusarin via a dehydration reaction (Probable). A key enzyme in the biosynthetic pathway is the laccase ustL, which catalyzes the oxidative dimerization of norrubrofusarin to ustilaginoidin A (PubMed:31050129). It can produce the M- and P-atropisomers in varying amounts, depending on the reaction conditions (PubMed:31050129). For the biosynthesis of 3-methylustilaginoid in derivatives such as chaetochromin A, a methylated derivative of YWA1 is required (Probable). The C-methylation is considered to be catalyzed by ustM, the phosphopantetheine attachment site of which indicates that it acts on the growing polyketide chain before release of the product (Probable). For the biosynthesis of chaetochromin A, it is assumed that saturation of the D2 double bond takes place before dimerization, and is probably catalyzed by an external reductase because no candidate gene was identified within the cluster (Probable).
  Evidence for the pathway: experimental (PMID:31050129)
Member: Highly reducing polyketide synthase sorA, gene sorA, UniProt A0A8E5HPN3, EC 2.3.1.-
  Function: Highly reducing polyketide synthase; part of the gene cluster that mediates the biosynthesis of sorbicillinoids, a diverse group of yellow secondary metabolites including trichotetronine, dihydrotrichodimer ether A, ustisorbicillinol B, demethyltrichodimerol and trichodimerol. Sorbicillinoids restrict growth of competing pathogenic fungi but not of bacteria (PubMed:36232357). Sorbicillinoids function as inhibitors mycelial growth and sporulation to prevent overgrowth of Ustilaginoidea virens. They also maintain cell wall integrity to increase tolerance of Ustilaginoidea virens in response to abiotic and biotic stresses (PubMed:36232357). Sorbicillinoids biosynthesis requires the action of two PKSs. SorA iteratively combines three acetyl units and the growing chain is modified by the ketoacyl reductase subunit, and optional by the enoyl reductase subunit in the second cycle. The polyketide is then handed over to the PKS sorB, which adds three more acetyl units, and two methyl groups. SorB releases an aldehyde, which undergoes spontaneous cyclization resulting in the formation of sorbicillin or 2',3'-dihydrosorbicillin. The monooxygenase sorC oxidizes sorbicillin and 2',3'-dihydrosorbicillin to 2',3'-dihydrosorbicillinol and sorbicillinol, respectively. The MFS transporter sorT, embedded in the cell membrane, manages the transport of sorbicillinol across the membrane outside the cell where the oxidoreductase sorD further converts sorbicillinol into oxosorbicillinol. SorD can also convert sorbicillinol into a broad scope of other sorbicillinoids such as epoxysorbicillinol, disorbicillinol, bisvertinolon, and dihydrobisvertinolone (Probable).
  Evidence for the pathway: experimental (PMID:36232357)
Member: Non-reducing polyketide synthase sorB, gene sorB, UniProt A0A8E5MGP5, EC 2.3.1.-
  Cofactors: pantetheine 4'-phosphate
  Function: Non-reducing polyketide synthase; part of the gene cluster that mediates the biosynthesis of sorbicillinoids, a diverse group of yellow secondary metabolites including trichotetronine, dihydrotrichodimer ether A, ustisorbicillinol B, demethyltrichodimerol and trichodimerol. Sorbicillinoids restrict growth of competing pathogenic fungi but not of bacteria (PubMed:36232357). Sorbicillinoids function as inhibitors mycelial growth and sporulation to prevent overgrowth of Ustilaginoidea virens. They also maintain cell wall integrity to increase tolerance of Ustilaginoidea virens in response to abiotic and biotic stresses (PubMed:36232357). Sorbicillinoids biosynthesis requires the action of two PKSs. SorA iteratively combines three acetyl units and the growing chain is modified by the ketoacyl reductase subunit, and optional by the enoyl reductase subunit in the second cycle. The polyketide is then handed over to the PKS sorB, which adds three more acetyl units, and two methyl groups. SorB releases an aldehyde, which undergoes spontaneous cyclization resulting in the formation of sorbicillin or 2',3'-dihydrosorbicillin. The monooxygenase sorC oxidizes sorbicillin and 2',3'-dihydrosorbicillin to 2',3'-dihydrosorbicillinol and sorbicillinol, respectively. The MFS transporter sorT, embedded in the cell membrane, manages the transport of sorbicillinol across the membrane outside the cell where the oxidoreductase sorD further converts sorbicillinol into oxosorbicillinol. SorD can also convert sorbicillinol into a broad scope of other sorbicillinoids such as epoxysorbicillinol, disorbicillinol, bisvertinolon, and dihydrobisvertinolone (Probable).
  Evidence for the pathway: experimental (PMID:36232357)
Member: FAD-dependent monooxygenase sorC, gene sorC, UniProt A0A8E5HPD4, EC 1.-.-.-
  Cofactors: FAD
  Location: Membrane; Single-pass membrane protein
  Function: FAD-dependent monooxygenase; part of the gene cluster that mediates the biosynthesis of sorbicillinoids, a diverse group of yellow secondary metabolites including trichotetronine, dihydrotrichodimer ether A, ustisorbicillinol B, demethyltrichodimerol and trichodimerol. Sorbicillinoids restrict growth of competing pathogenic fungi but not of bacteria (PubMed:36232357). Within the pathway, sorC oxidizes sorbicillin and 2',3'-dihydrosorbicillin to 2',3'-dihydrosorbicillinol and sorbicillinol, respectively (By similarity). Both NADH and NADPH are accepted as cosubstrate, with NADH having a higher overall catalytic efficiency (By similarity). Sorbicillinoids function as inhibitors mycelial growth and sporulation to prevent overgrowth of Ustilaginoidea virens. They also maintain cell wall integrity to increase tolerance of Ustilaginoidea virens in response to abiotic and biotic stresses (PubMed:36232357). Sorbicillinoids biosynthesis requires the action of two PKSs. SorA iteratively combines three acetyl units and the growing chain is modified by the ketoacyl reductase subunit, and optional by the enoyl reductase subunit in the second cycle. The polyketide is then handed over to the PKS sorB, which adds three more acetyl units, and two methyl groups. SorB releases an aldehyde, which undergoes spontaneous cyclization resulting in the formation of sorbicillin or 2',3'-dihydrosorbicillin. The monooxygenase sorC oxidizes sorbicillin and 2',3'-dihydrosorbicillin to 2',3'-dihydrosorbicillinol and sorbicillinol, respectively. The MFS transporter sorT, embedded in the cell membrane, manages the transport of sorbicillinol across the membrane outside the cell where the oxidoreductase sorD further converts sorbicillinol into oxosorbicillinol. SorD can also convert sorbicillinol into a broad scope of other sorbicillinoids such as epoxysorbicillinol, disorbicillinol, bisvertinolon, and dihydrobisvertinolone (Probable).
  Evidence for the pathway: experimental (PMID:36232357)
Member: Probable O-methyltransferase ustE, gene ustE, UniProt A0A1B5L6A5, EC 2.1.1.-
  Location: Membrane; Multi-pass membrane protein
  Function: Probable O-methyltransferase; part of the gene cluster that mediates the biosynthesis of ustilaginoidins, dimeric gamma-naphthopyrones isolated from different fungal species (PubMed:31050129). The first step in the biosynthesis of ustilaginoidins is the production of gamma-naphthopyrone precursor YWA1 by the non-reducing polyketide synthase ustP, via condensation of one acetyl-CoA starter unit with 6 malonyl-CoA units (PubMed:31050129). YWA1 is then probably substrate of the ustZ to yield norrubrofusarin via a dehydration reaction (Probable). A key enzyme in the biosynthetic pathway is the laccase ustL, which catalyzes the oxidative dimerization of norrubrofusarin to ustilaginoidin A (PubMed:31050129). It can produce the M- and P-atropisomers in varying amounts, depending on the reaction conditions (PubMed:31050129). For the biosynthesis of 3-methylustilaginoid in derivatives such as chaetochromin A, a methylated derivative of YWA1 is required (Probable). The C-methylation is considered to be catalyzed by ustM, the phosphopantetheine attachment site of which indicates that it acts on the growing polyketide chain before release of the product (Probable). For the biosynthesis of chaetochromin A, it is assumed that saturation of the D2 double bond takes place before dimerization, and is probably catalyzed by an external reductase because no candidate gene was identified within the cluster (Probable).
  Evidence for the pathway: curator inference (PMID:31050129)
Member: Laccase ustL, gene ustL, UniProt A0A4Y6F0M8, EC 1.10.3.-
  4 norrubrofusarin + O2 => 2 ustilaginoidin A + 2 H2O [RHEA:62688] PMID:31050129
  Function: Laccase; part of the gene cluster that mediates the biosynthesis of ustilaginoidins, dimeric gamma-naphthopyrones isolated from different fungal species (PubMed:31050129). The first step in the biosynthesis of ustilaginoidins is the production of gamma-naphthopyrone precursor YWA1 by the non-reducing polyketide synthase ustP, via condensation of one acetyl-CoA starter unit with 6 malonyl-CoA units (PubMed:31050129). YWA1 is then probably substrate of the ustZ to yield norrubrofusarin via a dehydration reaction (Probable). A key enzyme in the biosynthetic pathway is the laccase ustL, which catalyzes the oxidative dimerization of norrubrofusarin to ustilaginoidin A (PubMed:31050129). It can produce the M- and P-atropisomers in varying amounts, depending on the reaction conditions (PubMed:31050129). For the biosynthesis of 3-methylustilaginoid in derivatives such as chaetochromin A, a methylated derivative of YWA1 is required (Probable). The C-methylation is considered to be catalyzed by ustM, the phosphopantetheine attachment site of which indicates that it acts on the growing polyketide chain before release of the product (Probable). For the biosynthesis of chaetochromin A, it is assumed that saturation of the D2 double bond takes place before dimerization, and is probably catalyzed by an external reductase because no candidate gene was identified within the cluster (Probable).
  Evidence for the pathway: experimental (PMID:31050129)
Member: Polyketide methyltransferase ustM, gene ustM, UniProt A0A1B5L8S2, EC 2.1.1.-
  Function: Polyketide methyltransferase; part of the gene cluster that mediates the biosynthesis of ustilaginoidins, dimeric gamma-naphthopyrones isolated from different fungal species (PubMed:31050129). The first step in the biosynthesis of ustilaginoidins is the production of gamma-naphthopyrone precursor YWA1 by the non-reducing polyketide synthase ustP, via condensation of one acetyl-CoA starter unit with 6 malonyl-CoA units (PubMed:31050129). YWA1 is then probably substrate of the ustZ to yield norrubrofusarin via a dehydration reaction (Probable). A key enzyme in the biosynthetic pathway is the laccase ustL, which catalyzes the oxidative dimerization of norrubrofusarin to ustilaginoidin A (PubMed:31050129). It can produce the M- and P-atropisomers in varying amounts, depending on the reaction conditions (PubMed:31050129). For the biosynthesis of 3-methylustilaginoid in derivatives such as chaetochromin A, a methylated derivative of YWA1 is required (Probable). The C-methylation is considered to be catalyzed by ustM, the phosphopantetheine attachment site of which indicates that it acts on the growing polyketide chain before release of the product (Probable). For the biosynthesis of chaetochromin A, it is assumed that saturation of the D2 double bond takes place before dimerization, and is probably catalyzed by an external reductase because no candidate gene was identified within the cluster (Probable).
  Evidence for the pathway: curator inference (PMID:31050129)
Member: Dehydratase ustZ, gene ustZ, UniProt A0A063C1W0, EC 1.-.-.-
  naphtopyrone YWA1 => norrubrofusarin + H2O + H(+) [RHEA:62680] PMID:31050129
  Function: Dehydratase; part of the gene cluster that mediates the biosynthesis of ustilaginoidins, dimeric gamma-naphthopyrones isolated from different fungal species (PubMed:31050129). The first step in the biosynthesis of ustilaginoidins is the production of gamma-naphthopyrone precursor YWA1 by the non-reducing polyketide synthase ustP, via condensation of one acetyl-CoA starter unit with 6 malonyl-CoA units (PubMed:31050129). YWA1 is then probably substrate of the ustZ to yield norrubrofusarin via a dehydration reaction (Probable). A key enzyme in the biosynthetic pathway is the laccase ustL, which catalyzes the oxidative dimerization of norrubrofusarin to ustilaginoidin A (PubMed:31050129). It can produce the M- and P-atropisomers in varying amounts, depending on the reaction conditions (PubMed:31050129). For the biosynthesis of 3-methylustilaginoid in derivatives such as chaetochromin A, a methylated derivative of YWA1 is required (Probable). The C-methylation is considered to be catalyzed by ustM, the phosphopantetheine attachment site of which indicates that it acts on the growing polyketide chain before release of the product (Probable). For the biosynthesis of chaetochromin A, it is assumed that saturation of the D2 double bond takes place before dimerization, and is probably catalyzed by an external reductase because no candidate gene was identified within the cluster (Probable).
  Evidence for the pathway: curator inference (PMID:31050129)
